Organism: Salmonella paratyphi A (strain ATCC 9150 / SARB42)

Member: Trehalose-6-phosphate synthase, gene otsA (SPA0940), UniProt Q5PMW8, EC 2.4.1.15
  D-glucose 6-phosphate + UDP-alpha-D-glucose = alpha,alpha-trehalose 6-phosphate + UDP + H(+) [RHEA:18889]
  Evidence for the pathway: by similarity

Pathway: trehalose biosynthesis (glycan biosynthesis) in Salmonella paratyphi A (strain ATCC 9150 / SARB42).
